MNXR151525: S-Adenosyl-L-methionine:[3-phospho-D-glycerate-carboxy-lyase (dimerizing)]-lysine N6-methyltransferase

Reaction: S-adenosyl-L-homocysteine + H(+) + [Ribulose-1,5-bisphosphate-carboxylase]-N6-methyl-L-lysine = S-adenosyl-L-methionine + [Ribulose-1,5-bisphosphate-carboxylase]-lysine
Mass and charge balanced.
EC numbers: 2.1.1.127 ([ribulose-bisphosphate carboxylase]-lysine N-methyltransferase)

The same reaction in each source database:
- ModelSEED rxn06871 (S-Adenosyl-L-methionine:[3-phospho-D-glycerate-carboxy-lyase (dimerizing)]-lysine N6-methyltransferase; (dimerizing)]-lysine N6-methyltransferase; R05179; S-Adenosyl-L-methionine:[3-phospho-D-glycerate-carboxy-lyase): S-Adenosyl-L-methionine + [Ribulose-1,5-bisphosphate-carboxylase]-lysine = S-Adenosyl-homocysteine + H+ + [Ribulose-1,5-bisphosphate-carboxylase]-N6-methyl-L-lysine
